# Mannose 6-Phosphate Receptor (M6PR)
Organism: Homo sapiens
Source: TCDB, family

Members (2):
IGF2R, M6PR